Reaction: H2O + Dabcyl-ASFMNQSKVRRFE-Edans <-> SKVRRFE-Edans + Dabcyl-ASFMNQ (SABIO-RK)

Avihepatovirus A: picornain 3C (EC 3.4.22.28), H2FG35. Source: Biochemical characterization of recombinant Avihepatovirus 3C protease and its localization (PMID 31036013).
  - H2O + Dabcyl-ASFMNQSKVRRFE-Edans => Dabcyl-ASFMNQ + SKVRRFE-Edans; rate law Michaelis-Menten; recombinant; pH 7, 37 °C; Km(Dabcyl-ASFMNQSKVRRFE-Edans) 5.078e-05 M, concentration(unknown compound) 1e-05 M, concentration(Dabcyl-ASFMNQSKVRRFE-Edans) 2e-06 to 0.0003 M, Vmax 2.753e-10 mol/s